Organism: Citrobacter koseri (strain ATCC BAA-895 / CDC 4225-83 / SGSC4696)

Sub-pathway: glycine from L-serine
Step 1 of 1: Serine hydroxymethyltransferase, gene glyA (CKO_00237), UniProt A8AD38, EC 2.1.2.1
  (6R)-5,10-methylene-5,6,7,8-tetrahydrofolate + glycine + H2O = (6S)-5,6,7,8-tetrahydrofolate + L-serine [RHEA:15481]
  Cofactors: pyridoxal 5'-phosphate
  Location: Cytoplasm
  Function: Catalyzes the reversible interconversion of serine and glycine with tetrahydrofolate (THF) serving as the one-carbon carrier. This reaction serves as the major source of one-carbon groups required for the biosynthesis of purines, thymidylate, methionine, and other important biomolecules. Also exhibits THF-independent aldolase activity toward beta-hydroxyamino acids, producing glycine and aldehydes, via a retro-aldol mechanism.
  Evidence for the pathway: by sequence model

Pathway: glycine biosynthesis (amino-acid biosynthesis) in Citrobacter koseri (strain ATCC BAA-895 / CDC 4225-83 / SGSC4696).
